Organism: Pseudomonas aeruginosa PAO1
Location: Extracellular
General function: pathogenesis, negative regulation of ubiquitin-specific protease activity, negative regulation of chloride transport
Specific function: epoxide hydrolase activity

Protein: CFTR inhibitory factor, Cif (cif, PA2934)